Lipopolysaccharide Biosynthesis / Recycling in Streptomyces coelicolor A3(2)
Subsystem of Sco-GEM, a genome-scale metabolic model of Streptomyces coelicolor A3(2). It holds 4 reactions and 3 genes.
The model file names no subsystems; reactions are grouped by the subsystem or pathway that their identifiers have in BiGG, VMH, KEGG or MetaCyc, so a group may be only a fragment of its pathway.

- ATP + D-glycero-beta-D-manno-heptose1-phosphate + H+ => ADP-D-glycero-beta-D-manno-heptose + Diphosphate in the cytoplasm. heptose 1-phosphate adenyltransferase (EC 2.7.7.70), encoded by G_SCO6187.
- Sedoheptulose 7-phosphate => D-ALPHABETA-D-HEPTOSE-7-PHOSPHATE in the cytoplasm. D-sedoheptulose 7-phosphate isomerase (EC 5.3.1.28), encoded by G_SCO6186.
- NAD+ + UDP-D-glucuronate => CO2 + NADH + UDP-beta-L-threo-pentapyranos-4-ulose in the cytoplasm. UDP-glucuronate dehydrogenase (EC 1.1.1.305), encoded by SCO0499.
- 10-Formyltetrahydrofolate + UDP-4-amino-4-deoxy-beta-L-arabinopyranose => H+ + 5,6,7,8-Tetrahydrofolate + UDP-4-deoxy-4-formamido-beta-L-arabinopyranose in the cytoplasm. UDP-4-amino-4-deoxy-L-arabinose formyltransferase (EC 2.1.2.13), encoded by SCO0499.

Genes: G_SCO6187, G_SCO6186, SCO0499